Automatic matches of the figure's words to Homo sapiens gene names (unchecked): SMAD2, SMAD3, SMAD4, GRHL2, TF, ZEB1

Caption: The relationships between GRHL2 and TGF-β/MAPK signal pathways. GRHL2 suppresses TGF-β-induced EMT, TGF-β/Smad mediated transcription of target genes including CTGF and ZEB1 in part via direct repression of the ZEB1 promoter; GRHL2 suppresses TGF-β signaling through activating the MAP kinases, GRHL2 is also down-regulated by Wnt and TGF-β signaling; GRHL2 promotes proliferation and inhibits apoptosis by activating the PI3K/Akt pathway.
Paper: Grainyhead-like 2 as a double-edged sword in development and cancer. Jiaxing He, et al. Am J Transl Res. 2020;12(2):310-331. PMC7061838, Figure 5
Pathway figure: Relationships between GRHL2 and TGFB/MAPK signal pathways
